# References for The Constitutive Expresser of Pathogenesis-related 5 (CPR5) Family (TC 8.A.138)

Faisal, M.B., T.S. Gechev, B. Mueller-Roeber, and P.P. Dijkwel. (2020). Putative alternative translation start site-encoding nucleotides of CPR5 regulate growth and resistance. BMC Plant Biol 20: 295.
Wang, S., Y. Gu, S.G. Zebell, L.K. Anderson, W. Wang, R. Mohan, and X. Dong. (2014). A noncanonical role for the CKI-RB-E2F cell-cycle signaling pathway in plant effector-triggered immunity. Cell Host Microbe 16: 787-794.
Xu, F., M. Jia, X. Li, Y. Tang, K. Jiang, J. Bao, and Y. Gu. (2021). Exportin-4 coordinates nuclear shuttling of TOPLESS family transcription corepressors to regulate plant immunity. Plant Cell. [Epub: Ahead of Print]
Yoshida, S., M. Ito, I. Nishida, and A. Watanabe. (2002). Identification of a novel gene HYS1/CPR5 that has a repressive role in the induction of leaf senescence and pathogen-defence responses in Arabidopsis thaliana. Plant J. 29: 427-437.